# Prazepam
KEGG compound C07366

## Properties
- Formula: C19H17ClN2O
- Exact mass: 324.1029
- Mol weight: 324.80

## Comment
- Same as: D00470

## Cross-references
- CAS: 2955-38-6
- PubChem: 9570
- NIKKAJI: J3.397I
